An enzyme

[Reaction]
* (1) 4-hydroxybenzoate + 2 NADPH + 2 bromide + 2 O2 + 2 H+ = 2,4-dibromophenol + 2 NADP+ + CO2 + 4 H2O (overall reaction)
* (1a) 4-hydroxybenzoate + NADPH + bromide + O2 + H+ = 3-bromo-4-hydroxybenzoate + NADP+ + 2 H2O
* (1b) 3-bromo-4-hydroxybenzoate + NADPH + bromide + O2 + H+ = 2,4-dibromophenol + NADP+ + CO2 + 2 H2O
* (2) 3,4-dihydroxybenzoate + 2 NADPH + 2 bromide + 2 O2 + 2 H+ = 3,5-dibromobenzene-1,2-diol + 2 NADP+ + CO2 + 4 H2O (overall reaction)
* (2a) 3,4-dihydroxybenzoate + NADPH + bromide + O2 + H+ = 3-bromo-4,5-dihydroxybenzoate + NADP+ + 2 H2O
* (2b) 3-bromo-4,5-dihydroxybenzoate + NADPH + bromide + O2 + H+ = 3,5-dibromobenzene-1,2-diol + NADP+ + CO2 + 2 H2O

[Reactions in KEGG]
* 4-Hydroxybenzoate + 2 NADPH + 2 Bromide + 2 Oxygen + 4 H+ <=> 2,4-Dibromophenol + 2 NADP+ + CO2 + 4 H2O (R12013)
* 4-Hydroxybenzoate + NADPH + Bromide + Oxygen + 2 H+ <=> 3-Bromo-4-hydroxybenzoate + NADP+ + 2 H2O (R12015)
* 3-Bromo-4-hydroxybenzoate + NADPH + Bromide + Oxygen + 2 H+ <=> 2,4-Dibromophenol + NADP+ + CO2 + 2 H2O (R12016)
* 3,4-Dihydroxybenzoate + 2 NADPH + 2 Bromide + 2 Oxygen + 4 H+ <=> 3,5-Dibromobenzene-1,2-diol + 2 NADP+ + CO2 + 4 H2O (R12018)
* 3,4-Dihydroxybenzoate + NADPH + Bromide + Oxygen + 2 H+ <=> 3-Bromo-4,5-dihydroxybenzoate + NADP+ + 2 H2O (R12019)
* 3-Bromo-4,5-dihydroxybenzoate + NADPH + Bromide + Oxygen + 2 H+ <=> 3,5-Dibromobenzene-1,2-diol + NADP+ + CO2 + 2 H2O (R12020)

[Substrates]
* 4-hydroxybenzoate; NADPH; bromide; O2; H+; 3-bromo-4-hydroxybenzoate; 3,4-dihydroxybenzoate; 3-bromo-4,5-dihydroxybenzoate

[Products]
* 2,4-dibromophenol; NADP+; CO2; H2O; 3-bromo-4-hydroxybenzoate; 3,5-dibromobenzene-1,2-diol; 3-bromo-4,5-dihydroxybenzoate

Name of this enzyme: 4-hydroxybenzoate brominase (decarboxylating)
EC 1.14.19.55
Class: Oxidoreductases > Acting on paired donors, with incorporation or reduction of molecular oxygen > With oxidation of a pair of donors resulting in the reduction of O2 to two molecules of water
Systematic name: 4-hydroxybenzoate:NADPH oxidoreductase (brominating, decarboxylating)
Also called: bmp5 (gene name)

[Comment]
* Contains FAD. The enzyme, described from epiphytic marine bacteria of the genera Pseudoalteromonas and Marinomonas, is an unusual single-component FAD-dependent halogenase that contains a distinct NAD(P)H binding domain and does not require an additional flavin reductase for activity. The enzyme catalyses a bromination of its substrate, followed by a second bromination concurrent with decarboxylation.

[Orthologs]
* 4-hydroxybenzoate brominase (decarboxylating) (bmp5, K05918)

[History]
* EC 1.14.19.55 created 2018

[References]
* Agarwal V et al. Biosynthesis of polybrominated aromatic organic compounds by marine bacteria. Nat Chem Biol 10:640-7 (2014) PMID:24974229
* Agarwal V and Moore BS. Enzymatic synthesis of polybrominated dioxins from the marine environment. ACS Chem Biol 9:1980-4 (2014) PMID:25061970
